2-oxosuberate biosynthesis in Methanosarcina mazei (strain ATCC BAA-159 / DSM 3647 / Goe1 / Go1 / JCM 11833 / OCM 88) (Methanosarcina frisia)

Class: Organic acid metabolism

Member: Homocitrate synthase AksA, gene aksA (MM_2785), UniProt P58967, EC 2.3.3.14, 2.3.3.-
  acetyl-CoA + 2-oxoglutarate + H2O => (2R)-homocitrate + CoA + H(+) [RHEA:12929]
  2-oxoadipate + acetyl-CoA + H2O => (R)-dihomocitrate + CoA + H(+) [RHEA:44924]
  2-oxoheptanedioate + acetyl-CoA + H2O => (R)-trihomocitrate + CoA + H(+) [RHEA:44928]
  Function: Catalyzes the condensation of alpha-ketoglutarate and acetyl-CoA to form (R)-homocitrate. Can also catalyze the condensation of alpha-ketoadipate with acetyl-CoA to form (R)-homo(2)citrate, and the condensation of alpha-ketopimelate with acetyl-CoA to form (R)-homo(3)citrate. These reactions are part of the biosynthesis pathway of coenzyme B and biotin.
  Evidence for the pathway: by similarity
Member: Probable methanogen homoaconitase large subunit, gene hacA (MM_0409), UniProt Q8PZT3, EC 4.2.1.114
  (2R)-homocitrate => (2R,3S)-homoisocitrate [RHEA:32303]
  (2R)-homocitrate => cis-homoaconitate + H2O [RHEA:26101]
  cis-homoaconitate + H2O => (2R,3S)-homoisocitrate [RHEA:15485]
  cis-(homo)2aconitate + H2O => (2R,3S)-iso(homo)2citrate [RHEA:68416]
  cis-(homo)3aconitate + H2O => (2R,3S)-iso(homo)3citrate [RHEA:68420]
  Function: Component of a hydro-lyase with broad substrate specificity for cis-unsaturated tricarboxylic acids. Catalyzes both the reversible dehydration of (R)-homocitrate ((R)-2-hydroxybutane-1,2,4-tricarboxylate) to produce cis-homoaconitate ((Z)-but-1-ene-1,2,4-tricarboxylate), and its hydration to homoisocitrate ((1R,2S)-1-hydroxybutane-1,2,4-tricarboxylate). Is also able to hydrate the analogous longer chain substrates cis-homo(2)-aconitate, cis-homo(3)-aconitate. These reactions are part of the biosynthesis pathway of coenzyme B.
  Evidence for the pathway: by similarity
Member: Methanogen homoaconitase small subunit, gene hacB (MM_0645), UniProt Q8PZ49, EC 4.2.1.114
  (2R)-homocitrate => (2R,3S)-homoisocitrate [RHEA:32303]
  (2R)-homocitrate => cis-homoaconitate + H2O [RHEA:26101]
  cis-homoaconitate + H2O => (2R,3S)-homoisocitrate [RHEA:15485]
  cis-(homo)2aconitate + H2O => (2R,3S)-iso(homo)2citrate [RHEA:68416]
  cis-(homo)3aconitate + H2O => (2R,3S)-iso(homo)3citrate [RHEA:68420]
  Evidence for the pathway: by similarity
